Organism: Arabidopsis thaliana
Category: Metabolite Pathway / Metabolic

## Summary
The tryptophan biosynthesis begins with chorismate interacting with a L-glutamine through a Anthranilate synthase resulting in the release of glutamic acid, pyruvic acid, hydrogen ion and 2-aminobenzoic acid. The latter compound reacts with a PRPP through an Anthranilate phosphoribosyltransferase resulting in the release of pyrophosphate and a N-5-phosphoribosyl anthranilate. The latter compound is isomerized through a N-5 phosphoribosylanthranilate isomerase resulting in the release of a 1-(2-carboxyphenylamino)-1-deoxy-D-ribulose 5-phosphate which then reacts with a hydrogen ion resulting in the release of water, carbon dioxide and indoleglycerol phosphate. The latter compound reacts with a tryptophan synthase resulting in the release of D-glyceraldehyde 3-phosphate and Indole. Indole reacts with L-serine through a tryptophan synthase resulting in the release of water and tryptophan. The degradation of tryptophan can occur in 2 ways: a) tryptophan reacting with an aromatic aminotransferase resulting in the release of indole 3 pyruvate which can then be transformed into indoleacetaldehyde through a pyruvate isozyme. Indoleacetaldehyde reacts with alcohol dehydrogenase resulting in a tryptophol B) tryptophan is consumed through the nicotinate biosynthesis

## Reactions
1. Chorismate + L-Glutamine => Hydrogen Ion + Pyruvic acid + 2-Aminobenzoic acid + L-Glutamic acid; catalysed by Anthranilate synthase (ASA1, ASA2, AT5G57890); EC 4.1.3.27; in Chloroplast
2. 2-Aminobenzoic acid + Phosphoribosyl pyrophosphate => N-(5-phosphoribosyl)-anthranilate + Pyrophosphate; catalysed by Anthranilate phosphoribosyltransferase, chloroplastic (TRP1); EC 2.4.2.18
3. N-(5-phosphoribosyl)-anthranilate => 1-(2-carboxyphenylamino)-1-deoxy-D-ribulose 5-phosphate; catalysed by N-(5'-phosphoribosyl)anthranilate isomerase 2, chloroplastic (PAI2); EC 5.3.1.24
4. 1-(2-carboxyphenylamino)-1-deoxy-D-ribulose 5-phosphate + Hydrogen Ion => Water + Indoleglycerol phosphate + Carbon dioxide
5. Indoleglycerol phosphate => D-Glyceraldehyde 3-phosphate + Indole; catalysed by Tryptophan synthase beta chain 2, chloroplastic (TSB2); EC 4.2.1.20
6. L-Serine + Indole => Water + L-Tryptophan; catalysed by Tryptophan synthase beta chain 2, chloroplastic (TSB2)
7. Oxygen + L-Tryptophan + NADPH => N-hydroxy-L-tryptophan + NADP + Water; catalysed by Tryptophan N-monooxygenase (CYP79B2, CYP79B3); in Cytosol
8. Oxygen + N-hydroxy-L-tryptophan + Hydrogen Ion + NADPH => N,N-dihydroxy-L-tryptophan + NADP + Water; catalysed by Tryptophan N-monooxygenase (CYP79B2, CYP79B3); in Cytosol
9. Hydrogen Ion + N,N-dihydroxy-L-tryptophan => Carbon dioxide + (E)-indol-3-ylacetaldoxime + Water; catalysed by Tryptophan N-monooxygenase (CYP79B2, CYP79B3); in Cytosol
10. (E)-indol-3-ylacetaldoxime => (Z)-indol-3-ylacetaldoxime; spontaneous; in Cytosol
11. (Z)-indol-3-ylacetaldoxime + NADP => Hydrogen Ion + indole-3-acetonitrile oxide + NADPH; catalysed by Cytochrome P450 83B1 (CYP83B1); EC 1.14.-.-; in Cytosol
12. indole-3-acetonitrile oxide => Glutathione + indole-3-acetohydroximoyl-glutathione; in Cytosol
13. indole-3-acetohydroximoyl-glutathione + Water => indole-3-acetohydroximoyl-cysteinylglycine + L-Glutamic acid; in Cytosol
14. indole-3-acetohydroximoyl-cysteinylglycine + Water => Hydrogen Ion + Serylglycine + indolylmethylthiohydroximate; catalysed by S-alkyl-thiohydroximate lyase SUR1 (SUR1); EC 4.4.1.-; in Cytosol
15. Uridine diphosphate glucose + indolylmethylthiohydroximate => Uridine 5'-diphosphate + indolylmethyl-desulfoglucosinolate; catalysed by UDP-glycosyltransferase 74B1 (UGT74B1); EC 2.4.1.-,2.4.1.195; in Cytosol
16. Phosphoadenosine phosphosulfate [Cytosol] + indolylmethyl-desulfoglucosinolate [Cytosol] => Hydrogen Ion [Cytosol] + Adenosine 3',5'-diphosphate [Cytosol] + Glucobrassicin; catalysed by Cytosolic sulfotransferase 18 (SOT18) in Cytosol, Cytosolic sulfotransferase 16 (SOT16); EC 2.8.2.-
17. Glucobrassicin => Neoglucobrassicin; catalysed by Cytochrome P450 81F4 (CYP81F4); EC 1.14.-.-; in Endoplasmic Reticulum
18. Water + Glucobrassicin => indolylmethyl glucosinolate aglycone + Hydrogen Ion + β-D-Glucose; catalysed by Beta-glucosidase 26, peroxisomal (PEN2); EC 3.2.1.21; in Peroxisome
19. Glucobrassicin => 4-hydroxy-3-indolylmethyl-glucosinolate; catalysed by Cytochrome P450 81F3 (CYP81F3), Cytochrome P450 81F1 (CYP91A2), Cytochrome P450 81F2 (CYP81F2); EC 1.14.-.-; in Cytosol
20. 4-hydroxy-3-indolylmethyl-glucosinolate + S-Adenosylmethionine => S-Adenosylhomocysteine + 4-methoxy-3-indolylmethyl-glucosinolate + Hydrogen Ion; catalysed by Indole glucosinolate O-methyltransferase (IGMT1, IGMT2); EC 2.1.1.-; in Cytosol
21. L-Tryptophan => Tryptamine + Carbon dioxide; in Cytosol
22. Oxygen + Tryptamine + Water => Ammonium + Hydrogen peroxide + Indoleacetaldehyde; in Cytosol
23. Oxygen + Indoleacetaldehyde + Water => Hydrogen Ion + Hydrogen peroxide + Indolelactic acid; catalysed by Abscisic-aldehyde oxidase (AAO3); EC 1.2.3.14,1.2.3.7; in Cytosol

## Proteins
Anthranilate phosphoribosyltransferase, chloroplastic (TRP1, Q02166); Tryptophan synthase beta chain 2, chloroplastic (TSB2, P25269); N-(5'-phosphoribosyl)anthranilate isomerase 2, chloroplastic (PAI2, Q42527); Anthranilate synthase alpha subunit 1, chloroplastic (ASA1, P32068); Cytochrome P450 83B1 (CYP83B1, O65782); Tryptophan N-monooxygenase 2 (CYP79B3, Q501D8); UDP-glycosyltransferase 74B1 (UGT74B1, O48676); S-alkyl-thiohydroximate lyase SUR1 (SUR1, Q9SIV0); Abscisic-aldehyde oxidase (AAO3, Q7G9P4); Tryptophan N-monooxygenase 1 (CYP79B2, O81346); Anthranilate synthase beta subunit 2, chloroplastic (AT5G57890, Q9FJM5); Anthranilate synthase alpha subunit 2, chloroplastic (ASA2, P32069); Indole glucosinolate O-methyltransferase 2 (IGMT2, Q9LPU7); Indole glucosinolate O-methyltransferase 1 (IGMT1, Q9LPU5); Cytochrome P450 81F3 (CYP81F3, Q0WTF4); Cytochrome P450 81F4 (CYP81F4, Q9SZU1); Cytochrome P450 81F1 (CYP91A2, O65790); Cytochrome P450 81F2 (CYP81F2, Q9LVD6); Cytosolic sulfotransferase 18 (SOT18, Q9C9C9); Beta-glucosidase 26, peroxisomal (PEN2, O64883); Cytosolic sulfotransferase 16 (SOT16, Q9C9D0)

## Metabolites
(E)-indol-3-ylacetaldoxime; (Z)-indol-3-ylacetaldoxime; 1-(2-carboxyphenylamino)-1-deoxy-D-ribulose 5-phosphate; 2-Aminobenzoic acid; 4-hydroxy-3-indolylmethyl-glucosinolate; 4-methoxy-3-indolylmethyl-glucosinolate; Adenosine 3',5'-diphosphate; Ammonium; Carbon dioxide; Chorismate; D-Glyceraldehyde 3-phosphate; Glucobrassicin; Glutathione; Hydrogen Ion; Hydrogen peroxide; Indole; Indoleacetaldehyde; Indoleglycerol phosphate; Indolelactic acid; L-Glutamic acid; L-Glutamine; L-Serine; L-Tryptophan; N,N-dihydroxy-L-tryptophan; N-(5-phosphoribosyl)-anthranilate; N-hydroxy-L-tryptophan; NADP; NADPH; Neoglucobrassicin; Oxygen; Phosphoadenosine phosphosulfate; Phosphoribosyl pyrophosphate; Pyrophosphate; Pyruvic acid; S-Adenosylhomocysteine; S-Adenosylmethionine; Serylglycine; Tryptamine; Uridine 5'-diphosphate; Uridine diphosphate glucose; Water; indole-3-acetohydroximoyl-cysteinylglycine; indole-3-acetohydroximoyl-glutathione; indole-3-acetonitrile oxide; indolylmethyl glucosinolate aglycone; indolylmethyl-desulfoglucosinolate; indolylmethylthiohydroximate; β-D-Glucose

## References
PMID 16653032, PMID 9872454, PMID 27862469, PMID 7773017, PMID 9330910, PMID 1840915, PMID 10617198, PMID 19435934, PMID 1392592, PMID 10617197

Pathway: Tryptophan Metabolism (SMP0002445, PW002556)